A compound

[Properties]
Formula: C9H10O4
Exact mass: 182.0579
Mol weight: 182.17

[Reactions]
trans-Cinnamate + Oxygen + NADH + H+ <=> this compound + NAD+ (R06783, EC 1.14.12.19)
this compound + NAD+ <=> trans-2,3-Dihydroxycinnamate + NADH + H+ (R06785, EC 1.3.1.87)

[Pathways]
Phenylalanine metabolism (map00360)
Metabolic pathways (map01100)
Microbial metabolism in diverse environments (map01120)
Degradation of aromatic compounds (map01220)

[Modules]
Trans-cinnamate degradation, trans-cinnamate => acetyl-CoA (M00545)

Name of this compound: cis-3-(3-Carboxyethenyl)-3,5-cyclohexadiene-1,2-diol
KEGG compound C12622
Also called: (2E)-3-(cis-5,6-Dihydroxycyclohexa-1,3-dien-1-yl)prop-2-enoate

[Cross-references]
PubChem: 583012
ChEBI: 61462
J-GLOBAL: J2.783.722K
